Reaction: O2 + Linoleoyl-CoA <-> H2O2 + 2-trans-9-trans-12-trans-Octadecatrienoyl-CoA (SABIO-RK)
MetaNetX Reaction: MNXR132773

Rattus norvegicus: acyl-CoA oxidase (EC 1.3.3.6), Acox3 (Q63448). Source: Purification and Properties of Acyl-CoA Oxidase from Rat Liver (PMID 7400120).
  - O2 + Linoleoyl-CoA => 2-trans-9-trans-12-trans-Octadecatrienoyl-CoA + H2O2; tissue liver; 30 °C; Vmax 4.267e-05 katal g^-1, Km(Linoleoyl-CoA) 7.3e-06 M, concentration(Linoleoyl-CoA) 0 to 5e-05 M